Organism: Rattus norvegicus
Source: PhosphoSitePlus disease-associated sites

Proteins with other changes (1):
- Gsk3b (glycogen synthase kinase 3 beta): Y216-p  (colocalized); PMID 29298849

Disease: TBI
